Avermectin A1a monosaccharide (cpd08779) in ModelSEED biochemistry

formula C42H62O11, charge 0, mass 742.0; SMILES CCC(C)[C@H]1O[C@]2(C=C[C@@H]1C)C[C@@H]1C[C@@H](C/C=C(\C)[C@@H](O[C@H]3C[C@H](OC)[C@@H](O)[C@H](C)O3)[C@@H](C)/C=C/C=C3\CO[C@@H]4[C@H](OC)C(C)=C[C@@H](C(=O)O1)[C@]34O)O2; InChIKey UFXJUDTUTIFNOY-DXLDPMLMSA-N

KEGG C11982

Formed in:
- dTDP-L-oleandrose + Avermectin A1a aglycone <=> H+ + dTDP + Avermectin A1a monosaccharide (rxn04351, EC 2.4.1.-)
Consumed in:
- dTDP-L-oleandrose + Avermectin A1a monosaccharide <=> H+ + dTDP + Avermectin A1a (rxn04352, EC 2.4.1.-)